# TMEM31
Organism: Homo sapiens
Identifier: Q5JXX7
Protein name: Transmembrane protein 31

Regulation collected from pathway and interaction resources:
E2F4 (Transcription factor E2F4) regulates transcription of TMEM31 [HTRIdb; PMID 17531812]
Binding partners, no direction known: ATP5MC3 [HINT, HuRI; PMID 33961781]; UBQLN1 [HINT, HuRI, IntAct; PMID 33961781, 25416956]; UBQLN2 [HINT, HuRI; PMID 33961781]

Intercellular roles and location: intracellular, transmembrane